Causal activity model. Organism: Homo sapiens.

1. activity of CDK11B [direct assay: PMID 24436071]
   is causally upstream of or within mitotic sister chromatid cohesion, centromeric [direct assay: PMID 24436071]

Gene products: CDK11B

Model: CDK11B Hsap PMID:24436071